Candidate Homo sapiens genes, from OCR of the figure and alias matching: BAK1, PADI3, MAML1, KLHL27, MAML3, MAML2, CYP2A13, CYP2A6, CYP2A7, CYP2B6, CYP2C18, CYP2C19, CYP2C8, CYP2C9, CYP2D6, CYP2D7, CYP2E1, CYP2F1, CYP2J2, CYP2R1, CYP2S1, CYP2U1, CYP2W1, CTSA

Caption: The interconnected biosynthetic pathways of Arabidopsis defense compounds. Most defense compounds are synthesized from the amino acid precursors phenylalanine (Phe), tryptophan (Trp) or methionine (Met). Phe is converted in a series of reactions into different compounds collectively termed phenylpropanoids. These form the basis for phenylpropanoid-derived compounds, which include flavonoids and coumarins, but also others, such as BGSLs and hydroxycinnamates. The compounds synthesized from Trp are collectively called trptonites, and their biosynthesis is initiated in an initial conversion step by CYP79B2 and CYP79B3. The most prominent trptonites are the IGSLs, which are displayed in the overlap but are indeed part of the group. IGSLs are produced in a series of reactions via the intermediate IAOx, which is the substrate for CYP83B1. IAOx serves as a branch point for trptonite biosynthesis, and the homologs CYP71A12 and CYP71A13 can funnel it toward camalexin (via PAD3) or hycanite (via CYP82C2) biosynthesis. Importantly, as there are several more CYP71 homologs in Arabidopsis, there may be many more trptonites (unknown compounds) that remain to be discovered. AGSLs are produced from Met, which is first chain elongated via MAM1/MAM3 in a plastid, such as the chloroplast. Similar to IAOx in the IGSL pathway, MetOx is a branch point for AGSL biosynthesis. CYP83A1 is the enzyme that funnels the substrate toward the GSL. In both cases, IGSLs and AGSLs, myrosinases perform the final activation step, to produce the active defense compound. Finally, terpenoids are synthesized from chloroplast-produced isoprene via DMAP/IPP through a series of reactions. Terpenoids include (E)-β-caryophyllene, α- and β-pinene, thalianin, arabidin, and DMNT
Paper: Guns in rosettes: The Arabidopsis chemical weapons arsenal. Marc Somssich, et al. Plant Physiol. 2025 Oct;199(2). PMC12502057, F1
Pathway figure: Interconnected biosynthetic pathways of Arabidopsis defense compounds
